Staphylococcus aureus N315 (BioModels MODEL2007150001): Nitrogen metabolism
Organism: Staphylococcus aureus
9 reactions and 10 genes.
The model assigns no subsystems; reactions are grouped by the KEGG pathway of their KEGG reaction, so a group may be only a fragment of its pathway.

1. L-Glutamate:NADP+ oxidoreductase (transaminating), EC 1.4.1.13
   2 L-Glutamate + NADP+ ⇌ L-Glutamine + 2-Oxoglutarate + NADPH + H+  (cytosol)
   Genes: SA0430 or SA0431

2. L-Glutamate:NAD+ oxidoreductase (deaminating), EC 1.4.1.2, 1.4.1.3, 1.4.1.14
   L-Glutamate + NAD+ + H2O ⇌ 2-Oxoglutarate + Ammonia + NADH + H+  (cytosol)
   Genes: SA0819

3. L-Glutamate:ferredoxin oxidoreductase (transaminating), EC 1.4.7.1
   2 L-Glutamate + 2 Oxidized ferredoxin ⇌ L-Glutamine + 2-Oxoglutarate + 2 Reduced ferredoxin  (cytosol)

4. L-Glutamate:ammonia ligase (ADP-forming), EC 6.3.1.2
   ATP + L-Glutamate + Ammonia ⇌ ADP + Orthophosphate + L-Glutamine  (cytosol)
   Genes: SA1150

5. ammonium-hydroxide:NADP+ oxidoreductase, EC 1.7.1.4, 1.7.1.15
   NH4OH + 3 NAD+ + H2O ⇌ Nitrite + 3 NADH + 3 H+  (cytosol)
   Genes: SA2187 or SA2188

6. ammonium-hydroxide:NAD(P)+ oxidoreductase, EC 1.7.1.4
   NH4OH + 3 NADP+ + H2O ⇌ Nitrite + 3 NADPH + 3 H+  (cytosol)

7. nitrite:acceptor oxidoreductase, EC 1.7.99.-
   Nitrite + Acceptor ⇌ Nitrate + Reduced acceptor  (cytosol)

8. Ammonia:(acceptor) oxidoreductase, EC 1.7.1.10, 1.7.99.1
   Ammonia + NAD+ + H2O ⇌ Hydroxylamine + NADH + H+  (cytosol)

9. ATP:carbamate phosphotransferase, EC 2.7.2.2, 6.3.5.5
   ATP + Carbamate ⇌ ADP + Carbamoyl phosphate  (cytosol)
   Genes: SA1013 or SA2425 or SA1045 or SA1046